Mefloquine
Homo sapiens, Comparative Toxicogenomics Database, MeSH D015767

Mefloquine results in increased expression of mRNA:
- ATF3, HMOX1, MT1M, MT2A (PMID 32661532)

Mefloquine results in decreased activity of protein:
- ABCC1, ABCC4 (PMID 16004972)
- KCNH2 (PMID 28551711)

Interactions in context:
- Mefloquine inhibits the reaction [ABCC1 protein affects the export of fluorexon] (PMID 16004972)
- Mefloquine inhibits the reaction [ABCC1 protein affects the transport of S-(2,4-dinitrophenyl)glutathione] (PMID 16004972)
- Mefloquine inhibits the reaction [Prostaglandins E results in increased activity of ABCC1 protein] (PMID 16004972)
- Mefloquine inhibits the reaction [Quercetin results in increased activity of ABCC1 protein] (PMID 16004972)
- Mefloquine inhibits the reaction [ABCC4 protein affects the export of 2',7'-bis(carboxyethyl)-5(6)-carboxyfluorescein] (PMID 16004972)
- Mefloquine inhibits the reaction [Prostaglandins E results in increased activity of ABCC4 protein] (PMID 16004972)
- Mefloquine inhibits the reaction [Quercetin results in increased activity of ABCC4 protein] (PMID 16004972)
- Ketoconazole inhibits the reaction [CYP3A4 protein affects the metabolism of Mefloquine] (PMID 15896247)
- MTF1 protein affects the reaction [Mefloquine results in increased expression of HMOX1 mRNA] (PMID 32661532)
- Mefloquine inhibits the reaction [KCNH2 protein results in increased transport of Thallium] (PMID 21158687)
- MTF1 protein affects the reaction [Mefloquine results in increased expression of MT2A mRNA] (PMID 32661532)
- Mefloquine inhibits the reaction [SLC22A1 protein results in increased uptake of 1-Methyl-4-phenylpyridinium] (PMID 27504015)
- Mefloquine inhibits the reaction [SLC22A2 protein results in increased uptake of 1-Methyl-4-phenylpyridinium] (PMID 27504015)
- Mefloquine inhibits the reaction [SLCO1A2 protein results in increased uptake of estrone sulfate] (PMID 27504015)
- Mefloquine affects the reaction [SLCO2B1 protein results in increased uptake of estrone sulfate] (PMID 27504015)

Effects on cell and tissue processes:
- Mefloquine results in increased cell death, in K562 Cells (PMID 27099147)
- Mefloquine results in increased cell death, in Blood, Cell Line, Tumor (PMID 27099147)
- Mefloquine affects cellular zinc ion homeostasis, in MCF-7 Cells (PMID 32661532)
